Reaction catalysed:
- acetoacetate + ATP + CoA = acetoacetyl-CoA + AMP + diphosphate
Rhea reactions: acetoacetate + ATP + CoA = acetoacetyl-CoA + AMP + diphosphate (RHEA:16117)
Cofactors recorded on its proteins: Mg(2+) (1)
Pathways recorded on its proteins:
- Biopolymer metabolism; poly-(R)-3-hydroxybutanoate degradation (1)

Swiss-Prot proteins (9 in 9 organisms):
- Caenorhabditis elegans: sur-5 (Q21166)
- Danio rerio (Zebrafish) (Brachydanio rerio): aacs (A3QK15)
- Gallus gallus (Chicken): AACS (Q5ZLG0)
- Homo sapiens (Human): AACS (Q86V21)
- Macaca fascicularis (Crab-eating macaque) (Cynomolgus monkey): AACS (Q9N0E1)
- Mus musculus (Mouse): Aacs (Q9D2R0)
- Rattus norvegicus (Rat): Aacs (Q9JMI1)
- Rhizobium meliloti (strain 1021) (Ensifer meliloti) (Sinorhizobium meliloti): acsA2 (Q9Z3R3)
- Xenopus tropicalis (Western clawed frog) (Silurana tropicalis): aacs (Q28BL6)

This is EC 6.2.1.16, acetoacetate--CoA ligase.
Other names: acetoacetyl-CoA synthetase
Class: Ligases (EC 6.-.-.-) > Forming carbon-sulfur bonds (EC 6.2.-.-) > Acid--thiol ligases (EC 6.2.1.-)
Comments:
- Also acts, more slowly, on L-3-hydroxybutanoate.
